Relations of Homo sapiens BCR in PhosphoSitePlus, through Pathway Commons

BCR controls phosphorylation of AFDN [PMID 12808105]; YWHAQ [PMID 9360956, 16045749, 18669648, 18691976, 19369195, 19415658 and 11 more]; YWHAZ [PMID 9360956, 14613942, 15119949, 16045749, 18452278, 18559254 and 11 more].
BCR has its phosphorylation controlled by ABL1 [PMID 8112292, 8622703, 8955135, 9178913, 9407116, 9747873 and 31 more]; FES [PMID 8955135, 16497976, 18180459, 19605366, 20007894, 20736484 and 4 more]; FYN [PMID 8112292, 8622703, 8955135, 9178913, 9407116, 9747873 and 31 more]; HCK [PMID 8112292, 8622703, 8955135, 9178913, 9407116, 9747873 and 31 more]; LYN [PMID 8112292, 8622703, 8955135, 9178913, 9407116, 9747873 and 31 more].
BCR has its state changed by FYN [PMID 1374684, 1381348, 2466336, 2833705, 7543144, 7624799 and 160 more]; HCK [PMID 1374684, 1381348, 2466336, 2833705, 7543144, 7624799 and 160 more]; LYN [PMID 1374684, 1381348, 2466336, 2833705, 7543144, 7624799 and 160 more].